Reaction: 2 nitric oxide (MNXM1107902) + 2 a reduced pseudoazurin (MNXM21530) = 2 an oxidized pseudoazurin (MNXM20150) + nitrous oxide (MNXM738430) + H2O (WATER)
Not balanced or not checked.
Compounds:
- nitric oxide (MNXM1107902; chebi:16480), NO, charge 0, SMILES [N]=O
- a reduced pseudoazurin (MNXM21530; metacycM:Reduced-Pseudoazurins)
- an oxidized pseudoazurin (MNXM20150; metacycM:Oxidized-Pseudoazurins)
- nitrous oxide (MNXM738430; chebi:17045), N2O, charge 0, SMILES N#[N+][O-]
- H2O (WATER; mnx:WATER), H2O, charge 0, SMILES [H]O[H]

The same reaction in each source database:
- MetaCyc: 2 nitric oxide + 2 a reduced pseudoazurin + 2 H+ => nitrous oxide + 2 an oxidized pseudoazurin + H2O
- ModelSEED: H2O + Nitrous oxide + 2 Oxidized-Pseudoazurins = 2 H+ + 2 NO + 2 Reduced-Pseudoazurins

Names: nitric oxide reductase (pseudoazurin, nitrous-oxide forming)
EC numbers: 1.7.9; 1.7.9.-
Source identifiers: MetaCyc RXN-12643, ModelSEED rxn47723
MetaNetX MNXR191519
